CLSTN3beta promotes adipocyte multilocularity to facilitate lipid utilization by inhibiting CIDEC activity (Human).
Organism: Homo sapiens
Type: Gene Ontology causal activity model

Activities:
1. enzyme inhibitor activity, enabled by CLSTN3 [GO_REF:0000024]
   input: CIDEC [GO_REF:0000024]
   occurs in: endoplasmic reticulum membrane-lipid droplet contact site [GO_REF:0000024]
   part of: negative regulation of lipid droplet fusion (part of cold-induced thermogenesis) [GO_REF:0000024]
   directly negatively regulates (-) step 3 (CIDEC lipid transfer activity) [GO_REF:0000024]
2. molecular condensate scaffold activity, enabled by CIDEC [GO_REF:0000024]
   occurs in: lipid droplet [PMID 23399566]
   part of: lipid droplet fusion [PMID 23399566, PMID 30361435]
   directly positively regulates (+) step 3 (CIDEC lipid transfer activity) [GO_REF:0000024]
3. lipid transfer activity, enabled by CIDEC [GO_REF:0000024]
   occurs in: lipid droplet [PMID 23399566]
   part of: lipid droplet fusion [PMID 23399566, PMID 30361435]

Gene products: CIDEC, CLSTN3